N(6)-(dimethylallyl)adenosine + ATP = N(6)-(dimethylallyl)adenosine 5'-phosphate + ADP + H(+)
Rhea reaction RHEA:86219

Left side:
- N(6)-(dimethylallyl)adenosine [N6-(Δ2-isopentenyl)adenosine]: CHEBI:62881; formula C15H21N5O4, charge 0; SMILES CC(C)=CCNc1ncnc2c1ncn2[C@@H]1O[C@H](CO)[C@@H](O)[C@H]1O
- ATP [ATP(4−)]: CHEBI:30616; formula C10H12N5O13P3, charge -4; SMILES Nc1ncnc2c1ncn2[C@@H]1O[C@H](COP(=O)([O-])OP(=O)([O-])OP(=O)([O-])[O-])[C@@H](O)[C@H]1O
Right side:
- N(6)-(dimethylallyl)adenosine 5'-phosphate [N6-(dimethylallyl)adenosine 5'-phosphate(2−)]: CHEBI:57526; formula C15H20N5O7P, charge -2; SMILES CC(C)=CCNc1ncnc2c1ncn2[C@@H]1O[C@H](COP(=O)([O-])[O-])[C@@H](O)[C@H]1O
- ADP [ADP(3−)]: CHEBI:456216; formula C10H12N5O10P2, charge -3; SMILES Nc1ncnc2c1ncn2[C@@H]1O[C@H](COP(=O)([O-])OP(=O)([O-])[O-])[C@@H](O)[C@H]1O
- H(+) [hydron]: CHEBI:15378; formula H, charge 1; SMILES [H+]
Reaction SMILES (left to right): CC(C)=CCNC1=C2N=CN([C@@H]3O[C@H](CO)[C@@H](O)[C@H]3O)C2=NC=N1.NC1=NC=NC2=C1N=CN2[C@@H]1O[C@H](COP(=O)([O-])OP(=O)([O-])OP(=O)([O-])[O-])[C@@H](O)[C@H]1O>>CC(C)=CCNC1=NC=NC2=C1N=CN2[C@@H]1O[C@H](COP(=O)([O-])[O-])[C@@H](O)[C@H]1O.NC1=NC=NC2=C1N=CN2[C@@H]1O[C@H](COP(=O)([O-])OP(=O)([O-])[O-])[C@@H](O)[C@H]1O.[H+]
Status: approved, chemically balanced.

Enzymes curated in Swiss-Prot (6 proteins, 5 organisms):
- Arabidopsis thaliana (Mouse-ear cress): ADK2, Adenosine kinase 2 (Q9LZG0; physiological direction left-to-right; experimental; PMID:17272833); ADK1, Adenosine kinase 1 (Q9SF85; physiological direction left-to-right; experimental; PMID:17272833)
- Homo sapiens (Human): ADK, Adenosine kinase (P55263; physiological direction left-to-right; experimental; PMID:40840445)
- Cricetulus griseus (Chinese hamster) (Cricetulus barabensis griseus): ADK, Adenosine kinase (P55262; physiological direction left-to-right; by similarity)
- Mus musculus (Mouse): Adk, Adenosine kinase (P55264; physiological direction left-to-right; by similarity)
- Rattus norvegicus (Rat): Adk, Adenosine kinase (Q64640; physiological direction left-to-right; by similarity)

Literature: PMID:40840445
